gamma-resorcylate decarboxylase
KEGG ortholog K20941
Symbol: graF
EC: 4.1.1.103

[Reactions catalysed]
- 2,6-Dihydroxybenzoate <=> Resorcinol + CO2 (R11353)

[Pathways]
- Benzoate degradation (map00362)
- Microbial metabolism in diverse environments (map01120)

[Functional classification]
- Enzymes > 4. Lyases > 4.1  Carbon-carbon lyases > 4.1.1  Carboxy-lyases > 4.1.1.103  gamma-resorcylate decarboxylase

[Cross-references]
- COG: COG2159

[References]
- Yoshida M et al. Thermophilic, reversible gamma-resorcylate decarboxylase from Rhizobium sp. strain MTP-10005: purification, molecular characterization, and expression. J Bacteriol 186:6855-63 (2004) PMID:15466039
